Relations of Homo sapiens PAX8 in PhosphoSitePlus, through Pathway Commons

PAX8 has its phosphorylation controlled by AURKA [PMID 31391550].